Model for hypoxia-induced signaling
Dissection of a Hypoxia-induced, Nitric Oxide–mediated Signaling Cascade. Pascale F. Dijkers, et al. Mol Biol Cell. 2009 Sep 15;20(18):4083-4090. PMC2743626, F6

Model for hypoxia-induced signaling. During normoxia (white area), activity of NOS presumably generates a pool of NO, possibly nitrite, which is stored in the mitochondria. During shortfalls of oxygen (hypoxia, shaded area), this pool gets converted back to NO. NO is present in the cytoplasm as GSNO. In the cytoplasm, generation of cGMP through sGC subsequently activates cGMP-dependent channels, resulting in mobilization of calcium through these channels. The two most novel steps in this proposed pathway are the production of NO by mitochondrial reduction and the activation of sGC by GSNO. The reductive production of NO by the mitochondrial has been documented in other contexts (; ). The activation of sGC by GSNO is suggested by our data and a recently recognized diversity in the mechanisms regulating sGCs leads us to suggest an activating input by transnitrosylation (see Discussion). Activation of this signaling pathway may allow adaptation to conditions of hypoxia. The signaling pathway as delineated in this article was defined by our data using S2 cells.

Candidate Homo sapiens genes, from OCR of the figure and alias matching: NOS2, SGCB, NOS3, NONO, ADH5, NOS1
